Organism: Homo sapiens
Assembly: Heterotetramer

Components:
- RBX1 (E3 ubiquitin-protein ligase RBX1, UniProt P62877), 1 copy
- SKP1 (S-phase kinase-associated protein 1, UniProt P63208), 1 copy
- CUL1 (Cullin-1, UniProt Q13616), 1 copy
- FBXL20 (F-box/LRR-repeat protein 20, UniProt Q96IG2), 1 copy

EC: 2.3.2.27
PDB structures: 1LDJ
Evidence: biological system reconstruction evidence based on paralogy evidence used in manual assertion (ECO:0005546)
References: PMID 34731788, PMID 11961546, PMID 15520277, PMID 33234069

Complex: SCF E3 ubiquitin ligase complex, FBXL20 variant
Complex Portal accession: CPX-2873
Also called: CRL1-FBXL20 complex; SCF-FBXL20 complex

E3 ubiquitin ligase which catalyzes the transfer of ubiquitin from an E2 enzyme to a substrate bound to a substrate receptor by promoting the formation of an isopeptide bond between the Ub carboxy-terminus and specific lysine side chains on the substrate. SCF-FBXL20 target proteins include the serine/threonine-protein phosphatase 2A regulatory subunit PPP2R2A (P63151) which suggests a role for the complex in cell signalling and cell cycle regulation.

Properties: The cullin protein (CUL1) acts as an assembly factor that provides a scaffold for assembly of a RING box-domain protein (RBX1), the adaptor protein (SKP1) and a substrate receptor. CUL1 consists of an N-terminal helical region that adopts a long stalk-like structure and binds the SKP1-F box protein, and a C-terminal globular domain that binds RBX1. CUL1 binds the SKP1-F box protein complex through the N-terminal portion of its first cullin repeat interacting with both SKP1 and the F-box motif

Gene Ontology: ubiquitin binding (GO:0043130); SCF-dependent proteasomal ubiquitin-dependent protein catabolic process (GO:0031146); SCF ubiquitin ligase complex (GO:0019005); ubiquitin protein ligase activity (GO:0061630)